# PLXNA4-RANBPM complex

Organism: Homo sapiens

## Subunits
Plexin-A4 (PLXNA4, UniProt Q9HCM2). Coreceptor for SEMA3A. Necessary for signaling by class 3 semaphorins and subsequent remodeling of the cytoskeleton. Plays a role in axon guidance in the developing nervous system. Class 3 semaphorins bind to a complex composed of a neuropilin and a plexin. The plexin modulates the affinity of the complex for specific semaphorins, and its cytoplasmic domain is required for the activation of down-stream signaling events in the cytoplasm (By similarity).
Ran-binding protein 9 (RANBP9, UniProt Q96S59). May act as an adapter protein to couple membrane receptors to intracellular signaling pathways. May be involved in signaling of ITGB2/LFA-1 and other integrins. Enhances HGF-MET signaling by recruiting Sos and activating the Ras pathway. Involved in activation of androgen and glucocorticoid receptor in the presence of their cognate hormones. Stabilizes TP73 isoform Alpha, probably by inhibiting its ubiquitination, and increases its proapoptotic activity. Inhibits the kinase activity of DYRK1A and DYRK1B. Inhibits FMR1 binding to RNA